Pathway figure: Inconsistency contributions to carbohydrate metabolism
Paper: A network perspective on metabolic inconsistency. Nikolaus Sonnenschein, et al. BMC Syst Biol. 2012;6:41-41. PMC3579709, F4

Caption: Inconsistency contributions to carbohydrate metabolism. The maps depict the usage patterns and inconsistency contributions for (a) the control and (b) the high and (c) low inconsistency groups (HIG and LIG). The thickness and color of a reaction edge correspond to the usage frequency and the contribution strength, respectively. The pathway maps have been obtained from the BIGG database [].
